BLMH (bleomycin hydrolase)
Signalling relations curated in SPIKE. Organism: Homo sapiens.

- Interacts with: KBTBD7 (IP) [PMID 16189514]; TRIO (IP) [PMID 16169070]; BLMH (Y2H) [PMID 16189514]; BLMH (Y2H) [PMID 16189514]; UBE2I (IP) [PMID 16713569]; APP (IP) [PMID 16189514]; STAM2 (IP) [PMID 16713569]; RPL11 (IP) [PMID 16189514]